Curated chemical-gene interactions, Comparative Toxicogenomics Database
Organism: Xenopus laevis

Interactions in context:
- the compound binds to and results in increased activity of ESR1.L protein (PMID 33049310)
- the compound binds to and results in increased activity of ESR2.L protein (PMID 33049310)

Compound: Testosterone Propionate (MeSH D043343)
